echinomycin and triostin A biosynthesis

6 reactions in ModelSEED biochemistry, ordered through shared intermediates.

1. unnamed reaction (rxn44132): PPi + quinoxaline-2-carboxyl adenylate => ATP + H+ + Quinoxaline-2-carboxylic acid
2. unnamed reaction (rxn44413): ACP + quinoxaline-2-carboxyl adenylate <=> AMP + H+ + QXC-ACP
3. unnamed reaction (rxn44804): 2 ATP + L-Alanine + L-Serine + QXC-ACP <=> 2 PPi + 2 AMP + 2 H+ + QXC-D-Ser-L-Ala-NRPS
4. unnamed reaction (rxn40929): 4 ATP + 4 S-Adenosyl-L-methionine + 2 L-Cysteine + 2 L-Valine + 2 QXC-D-Ser-L-Ala-NRPS <=> 4 PPi + 4 AMP + 8 H+ + 2 ACP + triostin A dithiol
5. unnamed reaction (rxn46164): O2 + triostin A dithiol <=> H2O2 + triostin A
6. unnamed reaction (rxn46735): S-Adenosyl-L-methionine + triostin A <=> S-Adenosyl-homocysteine + H+ + actinoleukin

Classes: Antibiotic Biosynthesis; Secondary Metabolite Biosynthesis